Rab cycle

Organism: Plasmodium falciparum 3D7
Source: Malaria Parasite Metabolic Pathways (MPMP)

Category: Physiology > Intracellular traffic

Roles in the map and the genes that fill them:
- GAP: PF3D7_0506700 (GTPase-activating protein, putative); PF3D7_0526200 (ADP-ribosylation factor GTPase-activating protein 2); PF3D7_0804900 (GTPase-activating protein, putative); PF3D7_0904000 (GTPase-activating protein, putative); PF3D7_0907200 (GTPase-activating protein, putative); PF3D7_1016200 (Rab3 GTPase-activating protein non-catalytic subunit, putative); PF3D7_1114200 (GTPase-activating protein, putative); PF3D7_1320200 (TBC domain protein, putative); PF3D7_1405100 (GTPase-activating protein, putative); PF3D7_1473100 (GTPase-activating protein, putative)
- GDI: PF3D7_1038100 (GDP dissociation inhibitor, putative); PF3D7_1242800 (rab specific GDP dissociation inhibitor)
- GEF: PF3D7_0508500 (nd6 protein, putative)
- GEP: PF3D7_0508500 (nd6 protein, putative); PF3D7_1230000 (tbc domain-containing protein, putative)
- Rab (EC 3.6.5.2): PF3D7_0106800 (ras-related protein Rab-5C); PF3D7_0211200 (ras-related protein Rab-5A); PF3D7_0512600 (ras-related protein Rab-1B); PF3D7_0513800 (ras-related protein Rab-1A); PF3D7_0807300 (ras-related protein Rab-18); PF3D7_0903200 (ras-related protein RAB7); PF3D7_1144900 (ras-related protein Rab-6); PF3D7_1231100 (ras-related protein Rab-2); PF3D7_1310600 (ras-related protein Rab-5B secretory complex protein 61 alpha); PF3D7_1320600 (ras-related protein Rab-11A); PF3D7_1340700 (ras-related protein Rab-11B)
- Rab; ras-related protein Rab-5A (EC 3.6.5.2): PF3D7_0211200 (ras-related protein Rab-5A)
- TCTP: PF3D7_0511000 (translationally-controlled tumor protein homolog)
- vSNARE: PF3D7_1111300 (protein transport protein BOS1, putative)
